PRKRA (protein kinase, interferon-inducible double stranded RNA dependent activator)
Signalling relations curated in SPIKE. Organism: Homo sapiens.

- Downstream: PRKRA activates (+) EIF2AK2 by physical interaction [Peters 2002, PMID 12368348]
- Interacts with: FBXO7 (Y2H) [PMID 18624398]; APOH (Y2H) [PMID 18624398]; ASGR1 (Y2H) [PMID 18624398]; COPS6 (IP) [PMID 16169070]; SETDB1 (IP) [PMID 16169070]; CDK5R1 (Y2H) [PMID 18624398]; RB1 (IP) [PMID 16189514]; ACOT13 (Y2H) [PMID 18624398]; PRPSAP1 (Y2H) [PMID 17145710, 17353931]; PRKRA (Y2H) [PMID 16169070]; PRKRA (Y2H) [PMID 16169070]; SYNCRIP (Y2H) [PMID 17145710, 17353931]; KHDRBS3 (Y2H) [PMID 18624398]; GDF9 (IP) [PMID 16169070]; IGF2BP1 (Y2H) [PMID 17145710, 17353931]; MAD2L2 (Y2H) [PMID 18624398]; NDUFB9 (Y2H) [PMID 18624398]; UBE2I (Y2H) [PMID 18624398]; PIAS1 (Y2H) [PMID 18624398]; TP53 (IP) [PMID 16713569]; SMN2 (Y2H) [PMID 18624398]; TARBP2 (IP) [PMID 16424907]; GLUL (Y2H) [PMID 18624398]; AGO2 (IP) [PMID 16424907]; DICER1 (IP) [PMID 16424907]
- Interacts with: RPL36 (IP) [PMID 17353931]